# GJA9
Organism: Homo sapiens
Protein name: Gap junction alpha-9 protein

Ligands in cell-cell communication lists:
1. Calcium: listed by MEBOCOST; metabolite channel
2. Octanol: listed by MetaLinksDB; metabolite inhibition